a beta-D-galactoside (cpd39811) in ModelSEED biochemistry

formula C6H11O6R, charge 0; SMILES *O[C@@H]1O[C@H](CO)[C@H](O)[C@H](O)[C@H]1O

Synonyms: beta-D-galactopyranoside; beta-D-galactosides

ChEBI 28034

Consumed in:
- Acetyl-CoA + a beta-D-galactoside <=> CoA + a 6-acetyl-beta-D-galactoside (rxn49008)
- CMP-N-acetylneuraminate + a beta-D-galactoside <=> CMP + H+ + an N-acetyl-alpha-neuraminyl-(2->6)-beta-D-galactosyl derivative (rxn53258)